Transcription factor: CTCF
Organism: Drosophila melanogaster
Source: DroID transcription factor to gene interactions (part 1 of 2)

Targets from modENCODE-24-JAN-11 (6036):
128up, 14-3-3epsilon, 14-3-3zeta, 825-Oak, a10, a6, Aatf, ABCB7, Abcd3, abd-A, Abd-B, Abl, Abp1, abs, Ac78C, Acadvl, Acat1, Acat2, Acbp1, AcCoAS, Ace, Acer, Acf, achi, Achl,
acj6, Acn, ACOX1, acs, Acsf2, Acsl, Acsx1L, Acsx1R, Acsx2, Acsx3, Act42A, Act57B, Act5C, Act88F, Actbeta, Actn, Actn3, ACXD, Acyp, Acyp2, Ada, Ada2b, Ada3, Adar, Adck5,
ADD1, Adgf-A2, Adgf-E, AdipoR, Adk2, adp, Adss, Aduk, Aef1, Afg3l2, Afti, ago, AGO1, AGO2, Agpat1, Agpat3, Agpat4, Agps, agt, Ahcy, AIF, AIMP1, AIMP2, ais, Ak2,
Ak6, Akap200, AkhR, akirin, Akt, AlaRS, Alas, alc, Ald1, Aldh-III, Alg1, Alg13, Alg2, Alg3, Alg9, Alh, alien, ALiX, Alk, AlkB, Alp1, Alp12, Alp13, alph, alpha-Cat,
alpha-Catr, alpha-Est1, alpha-Est10, alpha-Est3, alpha-Est4, alpha-Est7, alpha-Man-Ia, alpha-Man-Ic, alpha-Man-IIb, alpha-Spec, alpha4GT1, alphaKap4, alphaSnap, alphaTub84B, alphaTub84D, Alr, Als2, alt, Ama, amon, AMPdeam, Amph, amrt, Amun, amx,
ana, ana2, ana3, Ance, Ance-5, Ankle2, anne, anox, Anp, Ant2, antr, AnxB11, AnxB9, Aos1, AOX3, AP-1-2beta, AP-1gamma, AP-1mu, AP-1sigma, AP-2alpha, AP-2mu, AP-2sigma, Apc, APC4, aPKC,
Apl, app, Appl, Aprt, Aps, apt, Aptx, AQP, ara, aralar1, Arc42, Archease, Arf1, Arf4, Arf6, ArfGAP1, ArfGAP3, Arfip, Argk1, Argk2, Argl, Arglu1, Argp, ArgRS, ArgRS-m,
ari-1, Arl2, Arl4, Arl5, Arl8, arm, armi, Arms, Arp1, Arp10, Arp2, Arp3, Arp5, Arp8, Arpc1, Arpc2, Arpc3A, Arpc5, arr, Art1, Art3, Art4, Art6, Art7, Arts,
arx, Asap, Asator, Asciz, ase, asf1, ash1, ash2, Ask1, asl, AsnRS-m, AsnS, Asph, ASPP, AspRS, AspRS-m, asrij, asRNA:CR17025, asRNA:CR42254, Ass, ast, AstA, asun, Asx, Atac3,
Atat, Atf3, Atg1, Atg10, Atg13, Atg16, Atg17, Atg18a, Atg18b, Atg3, Atg4b, Atg5, Atg6, Atg8a, ath, atk, atl, atms, atos, Atox1, ATP6AP2, Atpalpha, ATPCL, ATPsynB, ATPsynbeta,
ATPsynC, ATPsynCF6, ATPsynD, ATPsyndelta, ATPsynE, ATPsynepsilonL, ATPsynF, ATPsynG, ATPsyngamma, ATPsynO, AttD, Atu, Atx-1, Atx2, Atxn7, aurA, aus, aux, ave, awd, Axn, axo, Axs, Axud1, B-H1,
B-H2, B4, B52, babo, baf, bai, Baldspot, ball, bam, Bap111, Bap170, Bap55, Bap60, barc, bark, barr, baz, bbc, bbg, BBS4, BBS8, bbx, bcd, bchs, BckdhA,
BCL7-like, bcn92, Bcs1, bdg, Bdp1, bdwf, BEAF-32, beag, beat-Ia, beat-IIIc, beg, bel, ben, bero, Best2, Bet3, Bet5, beta'COP, beta-Man, beta-PheRS, beta-Spec, beta3GalTII, beta4GalT7, betaCOP, betaGlu,
betaTub97EF, BG642312, Bgb, bgcn, BI-1, bib, bic, BicC, BicD, Bicra, bif, bigmax, Bin1, bin3, bip1, Blm, Blos3, Blos4, blot, blow, blw, Bmcp, bmm, BNIP3, bnl,
BobA, bocks, BOD1, Boh2, boi, bon, Boot, bora, BORCS5, BORCS6, BORCS7, borr, botv, bowl, BoYb, Br140, brat, Brca2, Brd7-9, Brd8, Bre1, Brms1, brn, Brr2, bru2,
Bruce, brun, brv3, BRWD3, brwl, bs, bsd, Bsg, bsk, BTBD9, btd, BthD, Btk, btsz, btv, btz, Bub1, Bub3, BubR1, Buffy, bug, Bug22, BuGZ, bun, bves,
bwa, bys, c(3)G, c11.1, c12.1, c12.2, C1GalTA, C3G, ca, CaBP1, cact, cactin, cad, Cad74A, Cad86C, Cad89D, Cadps, Caf1-105, Caf1-180, Caf1-55, CAH15, CAH3, CAH9, CAHbeta, cal1,
CalpA, CalpB, Calr, Cals, Calx, caly, Cam, CaMKI, CaMKII, Camp, can, cana, CanB, Cand1, CAP, Cap-D2, Cap-G, Caper, Capr, caps, capt, capu, car, CASK, casp,
caup, cav, Cbl, CBP, Cbp20, Cbp80, Cbs, cbt, Ccdc114, Ccdc39, Ccdc58, CCHa1, CCHa2-R, Cchl, CCKLR-17D3, Ccp84Ag, CCT1, CCT2, CCT3, CCT5, CCT6, CCT7, Ccz1, CD98hc, Cda5,
CDase, Cdc14, Cdc16, Cdc23, Cdc27, Cdc37, Cdc42, Cdc45, Cdc50, Cdc6, Cdc7, Cdep, CdGAPr, cdi, Cdk1, Cdk12, Cdk2, CDK2AP1, Cdk4, Cdk5alpha, Cdk7, Cdlc2, CecA1, ced-6, CenB1A,
CenG1A, Cep97, cer, Cerk, cert, cerv, Cf2, Cftr, cg, CG10011, CG10026, CG10035, CG10038, CG10041, CG10051, CG10077, CG10098, CG10139, CG10151, CG10165, CG10171, CG10177, CG10211, CG10214, CG10222,
CG10232, CG10252, CG10254, CG10257, CG10265, CG10283, CG10286, CG10321, CG10324, CG10332, CG10336, CG10338, CG10340, CG10353, CG10357, CG10359, CG10365, CG10366, CG10375, CG10383, CG10417, CG10418, CG10431, CG10435, CG10445,
CG10462, CG10465, CG10466, CG10467, CG10470, CG10486, CG10492, CG10494, CG10512, CG10516, CG10527, CG10543, CG10550, CG10555, CG10559, CG10565, CG10576, CG10581, CG10597, CG10600, CG10602, CG10616, CG10646, CG10731, CG1074,
CG10747, CG10752, CG10802, CG10804, CG10809, CG10822, CG10853, CG10859, CG10863, CG10864, CG10874, CG10898, CG1090, CG10903, CG10914, CG10916, CG1092, CG10931, CG10934, CG10936, CG10939, CG10943, CG10949, CG10958, CG10959,
CG10979, CG10984, CG11007, CG11018, CG1103, CG11030, CG11034, CG11044, CG1105, CG11050, CG11076, CG11089, CG11095, CG11109, CG11122, CG11125, CG11127, CG11131, CG11134, CG11141, CG11151, CG11170, CG11178, CG11180, CG11200,
CG11226, CG11247, CG11248, CG11263, CG11294, CG11300, CG11327, CG11333, CG11334, CG11353, CG11356, CG11357, CG11362, CG11370, CG11382, CG11396, CG11398, CG11403, CG11414, CG11417, CG1142, CG11436, CG11437, CG11438, CG11444,
CG11454, CG11456, CG11474, CG11504, CG11523, CG11537, CG11560, CG11581, CG11583, CG11586, CG11593, CG11596, CG11597, CG11600, CG11601, CG11608, CG11617, CG11638, CG11658, CG11664, CG11672, CG11679, CG11686, CG11693, CG11694,
CG11695, CG11696, CG11698, CG11699, CG11714, CG1172, CG11723, CG11737, CG11756, CG11777, CG11779, CG11791, CG11807, CG11811, CG11815, CG11828, CG11839, CG11857, CG11882, CG11885, CG11892, CG11899, CG11927, CG11929, CG11961,
CG11964, CG11970, CG11975, CG11980, CG11983, CG11986, CG12009, CG12010, CG12016, CG12017, CG12024, CG12025, CG12054, CG12056, CG12065, CG12075, CG12081, CG12084, CG12091, CG12096, CG12099, CG12111, CG12112, CG12115, CG12118,
CG12121, CG12128, CG12129, CG12134, CG12158, CG12159, CG12171, CG12182, CG12204, CG12213, CG12219, CG12224, CG12236, CG12237, CG12253, CG12268, CG1227, CG12299, CG12310, CG12316, CG12320, CG12341, CG12355, CG12379, CG12384,
CG1239, CG12391, CG12395, CG12398, CG12477, CG12498, CG12519, CG12520, CG12521, CG12531, CG12576, CG12608, CG12617, CG1265, CG12659, CG12698, CG12702, CG12708, CG1271, CG12713, CG12725, CG12744, CG12746, CG1275, CG12773,
CG12818, CG12822, CG12848, CG12849, CG12851, CG12853, CG12860, CG12868, CG12877, CG12895, CG12909, CG12926, CG12935, CG12945, CG12948, CG12974, CG12985, CG12986, CG12991, CG13001, CG13003, CG13014, CG13029, CG13055, CG1307,
CG13077, CG13085, CG13086, CG13088, CG1309, CG13096, CG13102, CG13113, CG13114, CG13123, CG13133, CG13135, CG13148, CG13151, CG13155, CG1316, CG13170, CG13185, CG13192, CG13197, CG13203, CG13215, CG13216, CG13220, CG13248,
CG13284, CG13287, CG13288, CG13295, CG13306, CG13323, CG13324, CG13326, CG13334, CG13339, CG13344, CG13359, CG13360, CG13365, CG13367, CG13373, CG13380, CG13392, CG13398, CG13430, CG1344, CG13445, CG13454, CG13455, CG13465,
CG13484, CG13501, CG13510, CG13511, CG13527, CG13531, CG1354, CG13540, CG13551, CG13560, CG13566, CG13599, CG1360, CG13609, CG13615, CG13625, CG13653, CG13658, CG13667, CG13670, CG13689, CG13690, CG13692, CG13698, CG13699,
CG13705, CG1371, CG13713, CG13728, CG13739, CG13751, CG13760, CG13775, CG13784, CG13786, CG13806, CG13829, CG13840, CG13850, CG13872, CG13887, CG13891, CG13893, CG13894, CG13896, CG13901, CG13907, CG13912, CG13926, CG13937,
CG13949, CG13955, CG13970, CG13982, CG13994, CG13996, CG14005, CG14022, CG14036, CG14042, CG14043, CG1407, CG14072, CG14074, CG14079, CG14096, CG14104, CG14130, CG14135, CG1416, CG14174, CG1418, CG14182, CG14186, CG14187,
CG14194, CG14196, CG14204, CG1421, CG14218, CG14220, CG14229, CG14244, CG14269, CG1428, CG14304, CG14312, CG14321, CG14322, CG14324, CG14326, CG14327, CG14339, CG14352, CG14400, CG14401, CG14406, CG14408, CG1441, CG14411,
CG14414, CG14416, CG14417, CG14418, CG14434, CG14435, CG14440, CG14442, CG14464, CG14478, CG14480, CG14488, CG14511, CG14535, CG14545, CG14561, CG14570, CG14610, CG14618, CG14621, CG1463, CG14630, CG14635, CG14641, CG14647,
CG14650, CG14657, CG14658, CG14659, CG14667, CG14671, CG1468, CG14683, CG14691, CG14710, CG14721, CG14722, CG14731, CG14757, CG14760, CG14762, CG14764, CG14767, CG14770, CG14777, CG14778, CG14795, CG14810, CG14811, CG14818,
CG14834, CG14837, CG14851, CG14852, CG1486, CG14860, CG14879, CG14891, CG14892, CG14893, CG14903, CG1492, CG14929, CG14947, CG14965, CG14966, CG14968, CG14969, CG14971, CG14982, CG14990, CG14995, CG15011, CG15025, CG15027,
CG15035, CG15036, CG15043, CG15107, CG15111, CG15117, CG15118, CG15126, CG15128, CG1513, CG15130, CG15141, CG15152, CG15160, CG15185, CG15199, CG15203, CG15208, CG15209, CG15213, CG1523, CG15237, CG15249, CG15279, CG1529,
CG15306, CG15312, CG1532, CG15343, CG15356, CG15358, CG15362, CG15369, CG15387, CG15390, CG15394, CG15404, CG15414, CG1542, CG15435, CG15439, CG1544, CG15445, CG15484, CG15506, CG15514, CG15515, CG15517, CG15525, CG15530,
CG15531, CG15533, CG15534, CG15535, CG15536, CG15544, CG15545, CG15561, CG15601, CG15602, CG15611, CG15615, CG15629, CG15646, CG15650, CG15653, CG15701, CG15706, CG1571, CG15715, CG15717, CG15739, CG15742, CG15747, CG1575,
CG15771, CG15773, CG1578, CG15803, CG15812, CG15814, CG1582, CG15824, CG15877, CG15880, CG15888, CG15891, CG15892, CG15905, CG15908, CG15912, CG15916, CG15923, CG15927, CG1598, CG1602, CG1607, CG1628, CG1632, CG1636,
CG1640, CG1647, CG1648, CG1662, CG1663, CG16700, CG1671, CG16711, CG16717, CG16721, CG16736, CG1677, CG16787, CG16790, CG16825, CG16837, CG16852, CG16853, CG16868, CG16888, CG16890, CG16903, CG16935, CG16952, CG16964,
CG16972, CG16985, CG16989, CG17002, CG1703, CG17048, CG17065, CG17068, CG17078, CG17134, CG17141, CG17147, CG17186, CG17202, CG17207, CG17211, CG17219, CG17221, CG17230, CG17233, CG1724, CG17258, CG17260, CG17266, CG17271,
CG17327, CG17328, CG17350, CG1737, CG17375, CG17376, CG1738, CG17385, CG17404, CG17486, CG17493, CG17528, CG17544, CG17562, CG17568, CG17574, CG17575, CG17593, CG17597, CG17598, CG17600, CG17601, CG17648, CG17658, CG17681,
CG17683, CG17707, CG17712, CG17715, CG17717, CG17721, CG17734, CG17746, CG17754, CG17776, CG17778, CG17780, CG17781, CG17816, CG17841, CG1785, CG17855, CG17883, CG1789, CG1791, CG17959, CG17977, CG1801, CG18011, CG18081,
CG1812, CG18135, CG18178, CG18213, CG18223, CG1824, CG18259, CG18273, CG18278, CG18281, CG18294, CG18335, CG18343, CG18418, CG1847, CG18508, CG18528, CG18542, CG18568, CG18581, CG18585, CG18596, CG18659, CG18661, CG18731,
CG18735, CG18747, CG18766, CG18808, CG18809, CG18810, CG18853, CG18858, CG18870, CG1889, CG1896, CG1902, CG1910, CG1927, CG1943, CG1951, CG1965, CG1983, CG1998, CG2004, CG2006, CG2017, CG2059, CG2082, CG2111,
CG2121, CG2124, CG2162, CG2182, CG2186, CG2200, CG2201, CG2202, CG2211, CG2217, CG2218, CG2224, CG2225, CG2246, CG2247, CG2258, CG2310, CG2321, CG2493, CG2519, CG2577, CG2608, CG2611, CG2614, CG2652,
CG2656, CG2691, CG2701, CG2712, CG2747, CG2765, CG2790, CG2794, CG2812, CG2818, CG2852, CG2875, CG2887, CG2889, CG2906, CG2909, CG2915, CG2921, CG2924, CG2926, CG2930, CG2931, CG2972, CG2991, CG2993,
CG30001, CG30010, CG30015, CG30016, CG30020, CG30022, CG30026, CG30050, CG30059, CG30076, CG3008, CG3009, CG30091, CG30094, CG30095, CG30103, CG30105, CG30120, CG30122, CG3014, CG30154, CG30183, CG30184, CG30195, CG30197,
CG3021, CG30286, CG30287, CG30288, CG30289, CG30291, CG3032, CG30338, CG30344, CG30349, CG30379, CG3038, CG30380, CG30389, CG30392, CG30394, CG3040, CG30403, CG30414, CG30428, CG30429, CG3045, CG30467, CG30484, CG30486,
CG30496, CG30503, CG3061, CG3071, CG3078, CG3085, CG3091, CG3092, CG3097, CG31007, CG31008, CG31021, CG31036, CG3104, CG31041, CG31064, CG31075, CG31076, CG31087, CG31091, CG31098, CG31099, CG31109, CG31122, CG31125,
CG31131, CG31139, CG31140, CG31141, CG31142, CG31145, CG31191, CG31195, CG31211, CG31219, CG31220, CG31223, CG31224, CG31229, CG31248, CG31249, CG31253, CG31275, CG31279, CG31287, CG31313, CG31337, CG31344, CG31347, CG31365,
CG31368, CG31381, CG31441, CG31457, CG31460, CG31473, CG3149, CG31495, CG31496, CG31510, CG31515, CG31516, CG31517, CG31523, CG31559, CG3156, CG31626, CG3163, CG31635, CG31637, CG31638, CG3165, CG31650, CG31659, CG31661,
CG31673, CG31678, CG31683, CG31687, CG31689, CG31698, CG31709, CG31717, CG31729, CG31743, CG31751, CG31752, CG31769, CG31776, CG31787, CG31798, CG31810, CG31816, CG31821, CG31875, CG31886, CG31909, CG31915, CG31917, CG31926,
CG31928, CG31955, CG31957, CG31960, CG31974, CG31998, CG32022, CG32037, CG32040, CG32061, CG32075, CG32100, CG32104, CG32107, CG32117, CG3213, CG32147, CG32161, CG32163, CG32176, CG32195, CG32196, CG32202, CG32212, CG32213,
CG32214, CG32221, CG3224, CG32243, CG32249, CG3226, CG32262, CG32263, CG32264, CG32267, CG32276, CG32280, CG32301, CG32313, CG32365, CG32369, CG32373, CG32409, CG32413, CG32425, CG32428, CG32436, CG32452, CG32461, CG32473,
CG32486, CG3251, CG3253, CG32532, CG32533, CG32554, CG32573, CG32576, CG32579, CG32590, CG32599, CG32625, CG32633, CG32638, CG32639, CG32640, CG32641, CG32642, CG32647, CG32650, CG32679, CG32695, CG32700, CG32706, CG32767,
CG32772, CG32795, CG3281, CG32812, CG32813, CG32815, CG32832, CG32833, CG32856, CG32857, CG32939, CG3294, CG3301, CG33017, CG3308, CG3309, CG33093, CG33096, CG33107, CG33108, CG33111, CG33128, CG33144, CG33155, CG33169,
CG33170, CG33177, CG33178, CG33181, CG33203, CG33217, CG33226, CG33228, CG33229, CG33230, CG33270, CG33272, CG33285, CG33287, CG33299, CG33301, CG33303, CG33307, CG33331, CG33332, CG33340, CG33346, CG3335, CG3337, CG33453,
CG33462, CG33465, CG33493, CG33502, CG33523, CG33557, CG3358, CG33626, CG33632, CG33635, CG33641, CG33643, CG33644, CG33645, CG33672, CG33679, CG3368, CG33695, CG33702, CG33703, CG33768, CG33769, CG33770, CG33771, CG33774,
CG33775, CG33792, CG3386, CG33922, CG33923, CG33932, CG33958, CG33981, CG33995, CG34002, CG34005, CG34007, CG34012, CG34015, CG34021, CG34025, CG34026, CG34029, CG34033, CG34039, CG34054, CG3407, CG3408, CG34115, CG34116,
CG34126, CG34130, CG34132, CG34133, CG34150, CG34163, CG34174, CG34179, CG34183, CG34194, CG34199, CG3420, CG34203, CG34205, CG34210, CG34212, CG34228, CG34231, CG34242, CG34244, CG34250, CG34253, CG34260, CG34274, CG34279,
CG34280, CG34284, CG34288, CG34289, CG34290, CG34293, CG34296, CG34298, CG34299, CG3430, CG34302, CG34308, CG34310, CG34313, CG34315, CG34316, CG34325, CG34334, CG3434, CG34345, CG34348, CG3436, CG34375, CG34376, CG34396,
CG34417, CG34423, CG34432, CG34435, CG34457, CG34458, CG34461, CG34462, CG3448, CG3492, CG3494, CG3500, CG3505, CG3511, CG3520, CG3526, CG3527, CG3529, CG3534, CG3548, CG3552, CG3556, CG3566, CG3568, CG3587,
CG3597, CG3603, CG3609, CG3611, CG3618, CG3625, CG3626, CG3631, CG3632, CG3634, CG3638, CG3651, CG3652, CG3655, CG3662, CG3679, CG3698, CG3699, CG3702, CG3703, CG3704, CG3706, CG3713, CG3719, CG3726,
CG3732, CG3735, CG3744, CG3748, CG3776, CG3777, CG3803, CG3808, CG3815, CG3817, CG3819, CG3847, CG3857, CG3862, CG3868, CG3894, CG3902, CG3907, CG3909, CG3918, CG3919, CG3939, CG40045, CG4020, CG4025,
CG4036, CG4041, CG4042, CG40439, CG4045, CG4049, CG4080, CG4101, CG4116, CG4119, CG4174, CG4199, CG4210, CG4213, CG42232, CG42238, CG42239, CG42245, CG42258, CG42259, CG42260, CG42268, CG42271, CG4230, CG42306,
CG42329, CG42336, CG42340, CG42353, CG42369, CG42375, CG4238, CG4239, CG42445, CG42455, CG42487, CG42488, CG42542, CG42553, CG42554, CG42556, CG42559, CG42560, CG42561, CG42562, CG42568, CG4259, CG42637, CG42663, CG42671,
CG42676, CG42699, CG42700, CG42724, CG42749, CG42784, CG42788, CG4286, CG4291, CG4293, CG4294, CG43066, CG43155, CG4324, CG43338, CG4338, CG43394, CG4360, CG4364, CG43707, CG43759, CG43795, CG43867, CG43897, CG4390,
CG43980, CG4424, CG4440, CG4452, CG4455, CG44774, CG44837, CG4497, CG4502, CG45105, CG4511, CG4520, CG45263, CG4537, CG4553, CG4565, CG4572, CG4593, CG4596, CG4597, CG4598, CG46025, CG4612, CG4615, CG4617,
CG4619, CG4622, CG4627, CG4645, CG4660, CG4676, CG4678, CG4686, CG4712, CG4730, CG4734, CG4744, CG4751, CG4766, CG4768, CG4815, CG4820, CG4822, CG4829, CG4849, CG4853, CG4854, CG4860, CG4884, CG4896,
CG4911, CG4927, CG4935, CG4942, CG4949, CG4951, CG4970, CG4972, CG5001, CG5003, CG5004, CG5013, CG5033, CG5039, CG5043, CG5065, CG5068, CG5087, CG5089, CG5098, CG5112, CG5114, CG5116, CG5126, CG5131,
CG5149, CG5174, CG5180, CG5181, CG5196, CG5199, CG5214, CG5245, CG5273, CG5276, CG5290, CG5292, CG5339, CG5346, CG5355, CG5359, CG5412, CG5418, CG5439, CG5445, CG5446, CG5447, CG5466, CG5500, CG5504,
CG5510, CG5521, CG5532, CG5535, CG5541, CG5543, CG5561, CG5565, CG5568, CG5577, CG5611, CG5641, CG5674, CG5676, CG5697, CG5707, CG5715, CG5726, CG5727, CG5742, CG5746, CG5757, CG5758, CG5767, CG5768,
CG5790, CG5793, CG5805, CG5808, CG5819, CG5823, CG5828, CG5854, CG5860, CG5877, CG5880, CG5882, CG5885, CG5886, CG5897, CG5910, CG5913, CG5916, CG5934, CG5937, CG5938, CG5946, CG5953, CG5973, CG5984,
CG5986, CG5989, CG6015, CG6023, CG6044, CG6051, CG6066, CG6067, CG6073, CG6083, CG6094, CG6106, CG6118, CG6138, CG6144, CG6163, CG6168, CG6178, CG6180, CG6184, CG6191, CG6195, CG6204, CG6236, CG6244,
CG6254, CG6271, CG6276, CG6282, CG6287, CG6293, CG6294, CG6295, CG6299, CG6329, CG6330, CG6337, CG6340, CG6345, CG6409, CG6418, CG6420, CG6421, CG6425, CG6426, CG6428, CG6429, CG6435, CG6454, CG6465,
CG6470, CG6479, CG6511, CG6550, CG6565, CG6567, CG6574, CG6583, CG6592, CG6602, CG6610, CG6621, CG6650, CG6654, CG6664, CG6674, CG6685, CG6686, CG6688, CG6689, CG6693, CG6695, CG6700, CG6707, CG6709,
CG6724, CG6733, CG6761, CG6766, CG6769, CG6788, CG6791, CG6805, CG6813, CG6833, CG6836, CG6839, CG6843, CG6845, CG6867, CG6870, CG6878, CG6885, CG6891, CG6901, CG6908, CG6923, CG6927, CG6928, CG6937,
CG6951, CG6961, CG6962, CG6966, CG6974, CG6983, CG6984, CG6999, CG7011, CG7029, CG7044, CG7049, CG7065, CG7071, CG7083, CG7101, CG7110, CG7130, CG7135, CG7139, CG7148, CG7156, CG7168, CG7179, CG7182,
CG7194, CG7202, CG7208, CG7215, CG7218, CG7220, CG7222, CG7227, CG7231, CG7246, CG7272, CG7275, CG7276, CG7322, CG7326, CG7328, CG7332, CG7341, CG7367, CG7369, CG7370, CG7379, CG7382, CG7430, CG7453,
CG7458, CG7509, CG7514, CG7518, CG7519, CG7523, CG7536, CG7542, CG7544, CG7546, CG7556, CG7564, CG7565, CG7568, CG7582, CG7600, CG7611, CG7639, CG7655, CG7656, CG7668, CG7675, CG7692, CG7694, CG7707,
CG7728, CG7739, CG7741, CG7744, CG7745, CG7755, CG7766, CG7768, CG7772, CG7785, CG7791, CG7794, CG7798, CG7806, CG7810, CG7824, CG7841, CG7849, CG7860, CG7872, CG7878, CG7879, CG7881, CG7888, CG7889,
CG7906, CG7914, CG7920, CG7943, CG7950, CG7963, CG7966, CG7970, CG7985, CG7987, CG7997, CG8004, CG8010, CG8031, CG8032, CG8043, CG8060, CG8064, CG8066, CG8067, CG8087, CG8089, CG8097, CG8128, CG8132,
CG8135, CG8149, CG8152, CG8155, CG8173, CG8176, CG8180, CG8188, CG8195, CG8197, CG8204, CG8206, CG8230, CG8237, CG8243, CG8249, CG8281, CG8298, CG8300, CG8306, CG8312, CG8314, CG8320, CG8321, CG8323,
CG8326, CG8349, CG8360, CG8366, CG8372, CG8401, CG8405, CG8414, CG8435, CG8441, CG8468, CG8478, CG8490, CG8500, CG8507, CG8516, CG8520, CG8526, CG8531, CG8545, CG8569, CG8578, CG8611, CG8613, CG8617,
CG8620, CG8635, CG8642, CG8661, CG8671, CG8675, CG8677, CG8679, CG8728, CG8745, CG8750, CG8757, CG8765, CG8778, CG8788, CG8814, CG8818, CG8833, CG8834, CG8837, CG8838, CG8839, CG8841, CG8858, CG8860,
CG8861, CG8891, CG8892, CG8924, CG8927, CG8929, CG8939, CG8944, CG8950, CG9003, CG9008, CG9018, CG9030, CG9044, CG9062, CG9068, CG9084, CG9098, CG9107, CG9114, CG9135, CG9154, CG9164, CG9166, CG9171,
CG9175, CG9205, CG9213, CG9215, CG9231, CG9254, CG9257, CG9263, CG9281, CG9286, CG9288, CG9300, CG9302, CG9304, CG9328, CG9330, CG9331, CG9344, CG9346, CG9356, CG9380, CG9386, CG9391, CG9393, CG9394,
CG9399, CG9400, CG9406, CG9410, CG9426, CG9436, CG9467, CG9485, CG9500, CG9515, CG9521, CG9555, CG9577, CG9578, CG9581, CG9588, CG9609, CG9628, CG9630, CG9641, CG9643, CG9646, CG9662, CG9663, CG9667,
CG9674, CG9676, CG9692, CG9706, CG9727, CG9752, CG9775, CG9776, CG9782, CG9784, CG9795, CG9801, CG9806, CG9839, CG9849, CG9853, CG9855, CG9875, CG9876, CG9886, CG9890, CG9896, CG9897, CG9899, CG9902,
CG9917, CG9920, CG9921, CG9922, CG9926, CG9933, CG9948, CG9951, CG9953, CG9961, CG9986, CG9988, CG9992, cGlr1, chas, chb, Chchd2, Chchd3, Chd3, Chd64, CheA29a, CheA56a, CheB93a, CheB93b, cher,
CHES-1-like, Chi, chic, chico, chif, chinmo, chk, ChLD3, chm, Chmp1, CHMP2B, chn, CHOp24, Chrac-14, Chrac-16, chrb, Chro, Chs2, Chsy, Cht9, CIAPIN1, cib, cic, cindr, Cip4,
Cirl, Cisd2, Ciz1, ck, Cka, CkIalpha, CkIIalpha-i1, CkIIalpha-i3, CkIIbeta, ckn, Cks30A, Cks85A, cl, Clamp, Claspin, Clc, ClC-a, Clic, CLIP-190, Cln7, Clp, clu, Cluap1, cm, cmb,
cmet, cmpy, cN-IIIB, Cnb, CNBP, cnc, Cnep1r2, cni, cnir, cnn, cno, Cnot4, Cnx99A, Coa7, Coa8, Cog4, cold, colt, comm3, comt, Con, conv, Coprox, Coq2, Coq4,
Coq8, Coq9, cora, CoRest, corn, coro, Cortactin, corto, cos, Cox11, Cox17, COX5A, COX5B, COX5BL, COX6AL2, COX6B, COX7A, COX7AL, COX7AL2, COX7B, COX7C, COX8, Cp110, Cp190, cpa,
cpb, Cph, cpo, Cpr, Cpr100A, Cpr30B, Cpr31A, Cpr47Ea, Cpr49Ab, Cpr51A, Cpr62Ba, Cpr67Fa1, Cpr67Fa2, Cpr67Fb, Cpr72Ec, Cpr76Ba, Cpr76Bc, Cpsf160, Cpsf6, Cpsf73, cpx, CR14033, CR15345, CR17024, CR31054,
CR31958, CR33255, CR40282, CR42490, CR7448, Crag, crb, crc, CrebB, Creld, CRIF, crim, Crk, crm, croc, crok, crol, CROT, crp, crq, CrzR, Csk, CSN3, CSN5, CSN6,
CSN8, Csp, CstF64, csul, csw, CtBP, CTCF, Ctf4, Ctl1, Ctl2, ctp, Ctr1A, Ctr1B, Ctr9, CtsB, CtsF, CtsK1, CtsL1, Ctu2, Cubn2, cue, cuff, Cul1, Cul2, Cul4,
Cul5, cutlet, cv, cv-2, Cwc25, cwo, cyc, CycA, CycB, CycB3, CycC, CycD, CycE, CycG, CycH, CycT, CycY, Cyfip, CYLD, Cyp1, Cyp12b2, Cyp12e1, cyp33, Cyp40, Cyp49a1,
Cyp6a18, Cyp6a20, Cyp6a22, Cyp6a9, Cyp6v1, Cyp9h1, cype, Cypl, CysRS, cyst, Cyt-b5, Cyt-c1, D1, D12, D19B, da, DAAM, Daao1, Dab, dac, dachs, dah, dao, Dap160, daw,
Daxx, Dbct, dbe, dbo, dbr, Dci, dco, DCP1, DCP2, DCTN1-p150, DCTN3-p24, DCTN4-p62, DCTN5-p25, Dd, Ddrgk1, Ddx1, Ddx56, Deaf1, Debcl, Decay, DEF8, Dek, del, Delta, deltaCOP,
Den1, Der-1, Der-2, Dera, Desat1, Det, Df31, Dfd, Dg, Dgkepsilon, dgo, Dgp-1, dgt1, dgt3, dgt4, dgt6, Dh44, Dh44-R2, Dhc36C, Dhc64C, Dhdds, Dhod, DhpD, Dhpr, Dhps,
Dhx15, dia, Diap1, Diap2, didum, Diedel, Diedel3, dikar, Dip-C, DIP-epsilon, DIP-iota, DIP1, DIP2, Dis3, disco, disp, DJ-1alpha, dj-1beta, dl, Dlc90F, dlg1, Dlg5, Dlic, Dlip2, Dlip3,
Dlish, Dll, dlp, dlt, dmpd, dmrt93B, dmt, Dmtn, DnaJ-1, DnaJ-60, DnaJ-H, DNAlig1, DNaseII, dnc, dnk, dnt, Doa, dob, Doc2, dock, dod, Dok, Dolk, dom, dome,
dop, Dop2R, dor, dos, Dp, Dp1, dpa, DPCoAC, Dph1, Dph2, Dph4, Dpit47, Dpm2, Dpm3, dpp, DppIII, dpr11, dpr18, dpr2, dpr20, dpr3, dpr6, dpr8, Dr, Drak,
Drat, dre4, Dredd, Dref, Drep2, Drgx, Drice, drk, drl, Drl-2, drm, Droj2, Dronc, drongo, drosha, Drp1, drpr, Drsl1, Dscam1, dsd, dsh, Dso2, Dsor1, Dsp1, dsx,
dtn, Dtwd2, Duba, DUBAI, dup, Dup99B, Dus1, Dus2, dve, dwg, dx, Dyb, Dyrk2, Dyrk3, Dyro, Dys, E(bx), E(Pc), e(r), E(spl)mbeta-HLH, E(var)3-9, e(y)2, e(y)2b, e(y)3, E(z),
E2f1, E2f2, E5, ea, Eaat2, Eaf, Eaf6, eag, ear, eas, eater, Eato, Eb1, ebd1, ebi, Ebp, ec, eca, ecd, Echs1, eco, EcR, ECSIT, ect, ed
